O3far1: innate immunity interactions
Curated in InnateDB. Organism: Mus musculus.

- Stat4 interacts with O3far1 (transcriptional regulation; O3far1 dna). chromatin immunoprecipitation array, CD4-positive helper T cell, PMID 19710469